Organism: Homo sapiens
Source: HGNC, mainclass

Members (11):
1. DGAT1, HHAT, HHATL, LPCAT3, MBOAT1, MBOAT2, MBOAT4, MBOAT7, PORCN, SOAT1, SOAT2

Category: Membrane bound O-acyltransferase family